Disease: Amelogenesis imperfecta
KEGG disease H00615
Category: Congenital malformation

Amelogenesis imperfecta (AI) represents a heterogeneous group of inherited disorders characterized by very thin dental enamel. Defects in mineralization or matrix formation during tooth development lead to enamel hypoplasia and/or hypomineralization. Mutations in several tooth-specific genes are associated with the disease.

## Genes
* (AI1A) LAMB3 (laminin subunit beta 3)
* (AI1B/C) ENAM (enamelin)
* (AI1E) AMELX (amelogenin X-linked)
* (AI1F) AMBN (ameloblastin)
* (AI1G) FAM20A (FAM20A golgi associated secretory pathway pseudokinase)
* (AI1H) ITGB6 (integrin subunit beta 6)
* (AI1J) ACP4 (acid phosphatase 4)
* (AI1K) SP6 (Sp6 transcription factor)
* (AI2A1) KLK4 (kallikrein related peptidase 4)
* (AI2A2) MMP20 (matrix metallopeptidase 20)
* (AI2A3) WDR72 (WD repeat domain 72)
* (AI2A4) ODAPH (odontogenesis associated phosphoprotein)
* (AI2A5) SLC24A4 (solute carrier family 24 member 4)
* (AI2A6) GPR68 (G protein-coupled receptor 68)
* (AI3A) FAM83H (family with sequence similarity 83 member H)
* (AI3B) AMTN (amelotin)
* (AI3C) RELT (RELT TNF receptor)

## Pathways
* PI3K-Akt signaling pathway (hsa04151)
* Integrin signaling (hsa04518)
* Focal adhesion (hsa04510)
* ECM-receptor interaction (hsa04512)

## Networks
* Integrin signaling (nt06548)

## Subgroups
* Amelogenesis imperfecta hypoplastic-hypomaturation with taurodontism

## Classification
* Human diseases in ICD-11 classification > 20 Developmental anomalies > Structural developmental anomalies primarily affecting one body system > Structural developmental anomalies of the face, mouth or teeth > LA30  Structural developmental anomalies of teeth and periodontal tissues
* Pathway-based classification of diseases > Cellular processes > nt06548  Integrin signaling

## Comment
* AI is classified as 4 patterns: hypoplastic, hypomaturation, hypocalcified, and hypomaturation-hypoplastic.

## Cross-references
* ICD-11: LA30.6
* MeSH: D000567
* OMIM: 104530 104500 204650 301200 616270 204690 616221 617297 620104 204700 612529 613211 614832 615887 617217 130900 617607 618386

## References
* Witkop CJ Jr. Amelogenesis imperfecta, dentinogenesis imperfecta and dentin dysplasia revisited: problems in classification. J Oral Pathol 17:547-53 (1988) PMID:3150442
* Stephanopoulos G et al. Genes and related proteins involved in amelogenesis imperfecta. J Dent Res 84:1117-26 (2005) doi:10.1177/154405910508401206
* Crawford PJ et al. Amelogenesis imperfecta. Orphanet J Rare Dis 2:17 (2007) doi:10.1186/1750-1172-2-17
* Canger EM et al. Amelogenesis imperfecta, hypoplastic type associated with some dental abnormalities: a case report. Braz Dent J 21:170-4 (2010) doi:10.1590/s0103-64402010000200014
* Kim JW et al. LAMB3 mutations causing autosomal-dominant amelogenesis imperfecta. J Dent Res 92:899-904 (2013) PMID:23958762 [AI1A]
* Rajpar MH et al. Mutation of the gene encoding the enamel-specific protein, enamelin, causes autosomal-dominant amelogenesis imperfecta. Hum Mol Genet 10:1673-7 (2001) PMID:11487571 [AI1B]
* Hart TC et al. Novel ENAM mutation responsible for autosomal recessive amelogenesis imperfecta and localised enamel defects. J Med Genet 40:900-6 (2003) PMID:14684688 [AI1C]
* Lagerstrom M et al. A deletion in the amelogenin gene (AMG) causes X-linked amelogenesis imperfecta (AIH1). Genomics 10:971-5 (1991) PMID:1916828 [AI1E]
* Poulter JA et al. Deletion of ameloblastin exon 6 is associated with amelogenesis imperfecta. Hum Mol Genet 23:5317-24 (2014) PMID:24858907 [AI1F]
* Cho SH et al. Novel FAM20A mutations in hypoplastic amelogenesis imperfecta. Hum Mutat 33:91-4 (2012) PMID:21990045 [AI1G]
* Poulter JA et al. A missense mutation in ITGB6 causes pitted hypomineralized amelogenesis imperfecta. Hum Mol Genet 23:2189-97 (2014) PMID:24319098 [AI1H]
* Seymen F et al. Recessive Mutations in ACPT, Encoding Testicular Acid Phosphatase, Cause Hypoplastic Amelogenesis Imperfecta. Am J Hum Genet 99:1199-1205 (2016) PMID:27843125 [AI1J]
* Smith CEL et al. A missense variant in specificity protein 6 (SP6) is associated with amelogenesis imperfecta. Hum Mol Genet 29:1417-1425 (2020) PMID:32167558 [AI1K]
* Hart PS et al. Mutation in kallikrein 4 causes autosomal recessive hypomaturation amelogenesis imperfecta. J Med Genet 41:545-9 (2004) PMID:15235027 [AI2A1]
* Kim JW et al. MMP-20 mutation in autosomal recessive pigmented hypomaturation amelogenesis imperfecta. J Med Genet 42:271-5 (2005) PMID:15744043 [AI2A2]
* El-Sayed W et al. Mutations in the beta propeller WDR72 cause autosomal-recessive hypomaturation amelogenesis imperfecta. Am J Hum Genet 85:699-705 (2009) PMID:19853237 [AI2A3]
* Parry DA et al. Mutations in C4orf26, encoding a peptide with in vitro hydroxyapatite crystal nucleation and growth activity, cause amelogenesis imperfecta. Am J Hum Genet 91:565-71 (2012) PMID:22901946 [AI2A4]
* Parry DA et al. Identification of mutations in SLC24A4, encoding a potassium-dependent sodium/calcium exchanger, as a cause of amelogenesis imperfecta. Am J Hum Genet 92:307-12 (2013) PMID:23375655 [AI2A5]
* Parry DA et al. Mutations in the pH-Sensing G-protein-Coupled Receptor GPR68 Cause Amelogenesis Imperfecta. Am J Hum Genet 99:984-990 (2016) PMID:27693231 [AI2A6]
* Kim JW et al. FAM83H mutations in families with autosomal-dominant hypocalcified amelogenesis imperfecta. Am J Hum Genet 82:489-94 (2008) PMID:18252228 [AI3A]
* Smith CE et al. Deletion of amelotin exons 3-6 is associated with amelogenesis imperfecta. Hum Mol Genet 25:3578-3587 (2016) PMID:27412008 [AI3B]
* Kim JW et al. Mutations in RELT cause autosomal recessive amelogenesis imperfecta. Clin Genet 95:375-383 (2019) PMID:30506946 [AI3C]
